Pathway figure: Model for the regulation of TRAIL-induced apoptosis by Bcl-2 family members
Paper: Endogenous Bak inhibitors Mcl-1 and Bcl-xL: differential impact on TRAIL resistance in Bax-deficient carcinoma. Bernhard Gillissen, et al. J Cell Biol. 2010 Mar 22;188(6):851-862. PMC2845080, Figure 10
Candidate Homo sapiens genes, from OCR of the figure and alias matching: TNFSF10, BAX, BCL2L1, CASP8, BAK1, MCL1

Caption: Model for the regulation of TRAIL-induced apoptosis by Bcl-2 family members. (A) In healthy cells, Bax is inactivated by Bcl-xL (and Bcl-2), whereas Bak is sequestered by Bcl-xL and Mcl-1. (B) Via the caspase-8 tBid signaling pathway, TRAIL activates the proapoptotic Bax through neutralization of the antiapoptotic Bcl-xL. In contrast, the antiapoptotic Mcl-1, which is not targeted by tBid, keeps Bak in check. Down-regulation of Mcl-1 by RNA interference or targeted therapeutics, like sorafenib or roscovitine, enables TRAIL to activate Bak.
